Organism: Homo sapiens
Modification: phosphorylation

Substrates and sites (the sources may list a subunit or partner of the modifying enzyme):
ACACA: Ser25 [KEA; PMID 15302935, 17081983, 2900140]; Ser62 [KEA; PMID 15302935, 17081983, 2900140]
ARHGEF2: Thr103 [REACH, SIGNOR, Sparser; PMID 28652571]
ATF1: Ser63 [HPRD, KEA, PhosphoSite, SIGNOR, phosphoELM; PMID 20068231, 8663317, 11018520, 11335727, 11909979, 12414794, 8384217, 9016641]
[this protein]: Thr177 [HPRD, KEA, PhosphoSite, SIGNOR, phosphoELM; PMID 7641687, 8253780, 9822657]
CAMK2A: Ser332 [PhosphoSite]
CAMK4: Thr200 [HPRD, KEA, PhosphoSite, phosphoELM; PMID 15143065, 7615569, 8621423, 8702940, 9822657]
CAMKK1: Thr108 [KEA; PMID 10187789]
CDKN1B: Thr157 [PhosphoSite, REACH, RLIMS-P, SIGNOR, Sparser; PMID 23707388]; Thr198 [PhosphoSite, REACH, SIGNOR, Sparser; PMID 23707388]
CREB1: Ser133 [dbPTM; PMID 15733869, 7608156, 8065343, 9770464, 9829964]
DNM1L: Ser637 [REACH, SIGNOR, dbPTM; PMID 24167410, 26915632, 29438347, 31063459, 32714603, 33392184, 17553808, 18695047, 18838687]
EIF4G3: Ser1156 [HPRD, KEA, PhosphoSite, SIGNOR, dbPTM; PMID 14507913]
EP300: Ser89 [KEA; PMID 11020388, 12379484, 12590608, 15006641]
GCM1: Ser47 [PhosphoSite, SIGNOR; PMID 21791615]; Thr174 [PhosphoSite]; Ser177 [PhosphoSite]; Ser178 [PhosphoSite]; Ser269 [PhosphoSite]
HDAC4: Ser246 [KEA; PMID 10958686]
HDAC5: Ser259 [HPRD, KEA, PhosphoSite, SIGNOR; PMID 11081517, 11114197, 15367659]; Ser260 [HPRD, KEA, PhosphoSite, phosphoELM; PMID 11081517, 11114197, 15367659]; Ser498 [HPRD, KEA, PhosphoSite, SIGNOR; PMID 11081517, 11114197, 15367659, 15728188]; Ser499 [HPRD, KEA, PhosphoSite, phosphoELM; PMID 11081517, 11114197, 15367659]
HDAC9: Ser220 [PhosphoSite]; Ser223 [PhosphoSite]; Ser451 [PhosphoSite]; Ser454 [PhosphoSite]
KRT18: Ser53 [HPRD, KEA, PhosphoSite, SIGNOR, phosphoELM; PMID 1374067, 15368451, 7523419]
LIPE: Ser855 [HPRD, PhosphoSite, phosphoELM]
MYL9: Ser20 [HPRD, PhosphoSite, phosphoELM]
NOS1: Ser746 [HPRD, KEA; PMID 15251453]; Ser852 [HPRD, KEA, REACH, SIGNOR, Sparser; PMID 10400690, 10874031, 12630910, 1375933, 27885874]; Ser886 [HPRD, PhosphoSite, phosphoELM]
NUMB: Ser276 [PhosphoSite, SIGNOR; PMID 17022975]
PLN: Thr17 [KEA; PMID 3759968, 9468536]
PPME1: Ser15 [PhosphoSite, SIGNOR; PMID 24841198]
RPS19: Ser59 [PhosphoSite]
SYN1: Ser9 [HPRD, KEA, PhosphoSite, SIGNOR, Sparser, dbPTM; PMID 10571231, 12237306, 9395448, 23461423]

Enzyme: CAMK1
Protein name: Calcium/calmodulin-dependent protein kinase type 1